Source: MetaCyc pathway diagram

Processes:
1. D-arabinitol + NAD+ => NADH + H+ + D-xylulose
   catalysed by: DalD; MtlD; AtlA
2. ATP + D-xylulose => H+ + D-xylulose 5-phosphate + ADP
   catalysed by: AtlB; XkiA (inhibited by ADP, AMP); D-xyulokinase; D-xylulokinase; XylB (needs or is activated by Mg2+) (inhibited by adenylyl-imidodiphosphate, 5-fluoro-xylulose); D-xylulokinase (inhibited by AMP, ADP, cyclic-AMP); MtlY; DalK

The pathway described above is: D-arabinitol degradation I

Identifier: DARABITOLUTIL-PWY
